beta-D-Glc-(1->3)-beta-D-Glc-(1->6)-beta-D-Glc-(1->6)-beta-D-Glc-(1->4)-6-O-acetyl-beta-D-Glc-(1->4)-beta-D-Glc-(1->3)-alpha-D-Gal-PP-Und (cpd47415) in ModelSEED biochemistry

formula C99H162O43P2, charge -2, mass 2102.29; SMILES C/C=C(/C)CC/C=C(/C)CC/C=C(/C)CC/C=C(/C)CC/C=C(/C)CC/C=C(/C)CC/C=C(/C)CC/C=C(/C)CC/C=C(\C)CC/C=C(\C)CC/C=C(\C)COP(=O)([O-])OP(=O)([O-])O[C@H]1O[C@H](CO)[C@H](O)[C@H](O[C@@H]2O[C@H](CO)[C@@H](O[C@@H]3O[C@H](COC(C)=O)[C@@H](O[C@@H]4O[C@H](CO[C@@H]5O[C@H](CO[C@@H]6O[C@H](CO)[C@@H](O)[C@H](O[C@@H]7O[C@H](CO)[C@@H](O)[C@H](O)[C@H]7O)[C@H]6O)[C@@H](O)[C@H](O)[C@H]5O)[C@@H](O)[C@H](O)[C@H]4O)[C@H](O)[C@H]3O)[C@H](O)[C@H]2O)[C@H]1O; InChIKey SLLLPSNZBAAIJR-QOEMTKNNSA-L

Synonyms: (glucosyl)4-acetylglucosyl-glucosyl-galactosyl-diphosphoundecaprenol; beta-D-glucosyl-(1->3)-beta-D-glucosyl-(1->6)-beta-D-glucosyl-(1->6)-beta-D-glucosyl-(1->4)-6-O-acetyl-beta-D-glucosyl-(1->4)-beta-D-glucosyl-(1->3)-alpha-D-galactosyl-diphosphoundecaprenol

MetaCyc CPD-23229

Formed in:
- UDP-glucose + beta-D-Glc-(1->6)-beta-D-Glc-(1->6)-beta-D-Glc-(1->4)-6-O-acetyl-beta-D-Glc-(1->4)-beta-D-Glc-(1->3)-alpha-D-Gal-PP-Und <=> UDP + H+ + beta-D-Glc-(1->3)-beta-D-Glc-(1->6)-beta-D-Glc-(1->6)-beta-D-Glc-(1->4)-6-O-acetyl-beta-D-Glc-(1->4)-beta-D-Glc-(1->3)-alpha-D-Gal-PP-Und (rxn60233)
Consumed in:
- Succinyl-CoA + beta-D-Glc-(1->3)-beta-D-Glc-(1->6)-beta-D-Glc-(1->6)-beta-D-Glc-(1->4)-6-O-acetyl-beta-D-Glc-(1->4)-beta-D-Glc-(1->3)-alpha-D-Gal-PP-Und <=> CoA + 6-O-succinoyl-beta-D-Glc-(1->3)-beta-D-Glc-(1->6)-beta-D-Glc-(1->6)-beta-D-Glc-(1->4)-6-O-acetyl-beta-D-Glc-(1->4)-beta-D-Glc-(1->3)-alpha-D-Gal-PP-Und (rxn57287)